Relations of Homo sapiens VIRMA in Comparative Toxicogenomics Database, through Pathway Commons
Gene-to-gene relations here were derived automatically, often by joining two papers through a shared chemical. They need not mean that one gene acts on the other.

VIRMA has its expression controlled by NOG [PMID 27188386].
VIRMA is affected by 1-nitropyrene [PMID 19041380]; 4,4'-sulfonyldiphenol [PMID 31601247]; Aflatoxin B2 alpha [PMID 30157460]; Arsenic [PMID 25304211, 35363433]; FR900359 [PMID 37730182]; Resveratrol [PMID 23557933]; aflatoxin B1 [PMID 27153756, 30157460]; benzo[a]pyrene diol epoxide I [PMID 26238291]; benzo[e]pyrene [PMID 30157460]; bisphenol A [PMID 31601247]; cadmium atom [PMID 35301059]; caffeine [PMID 35688186]; coumarin [PMID 35688186]; dorsomorphin [PMID 27188386]; fulvestrant [PMID 31601247]; ivermectin [PMID 32959892]; mercury dichloride [PMID 27188386]; methapyrilene [PMID 30157460]; methylmercury chloride [PMID 28001369]; ribonucleotide; trichostatin A [PMID 24935251]; valproic acid [PMID 23179753, 26272509, 27188386].